4,4'-Diapo-zeta-carotene (cpd21083) in ModelSEED biochemistry

formula C30H44, charge 0, mass 404.0; SMILES CC(C)=CCC/C(C)=C/C=C/C(C)=C/C=C/C=C(C)/C=C/C=C(\C)CCC=C(C)C; InChIKey JJMKRPXUHIPSAW-ZOKJSSERSA-N

Synonyms: (6E,8E,10E,12E,14E,16E,18E)-2,6,10,15,19,23-hexamethyltetracosa-2,6,8,10,12,14,16,18,22-nonaene; 7,8,7',8'-tetrahydro-4,4'-diapocarotene; all-trans-4,4'-diapo-zeta-carotene

KEGG C19841; MetaCyc CPD-9910; ChEBI 62742

Formed in:
- FADH2 + 4,4'-Diaponeurosporene => FAD + 4,4'-Diapo-zeta-carotene (rxn16593, EC 1.3.8.2)
Consumed in:
- FADH2 + 4,4'-Diapo-zeta-carotene => FAD + 4,4'-Diapophytofluene (rxn16592, EC 1.3.8.2)